Organism: Homo sapiens

Regulation collected from pathway and interaction resources:
1. PENK (Proenkephalin-A) acts on [this gene product] [Ramilowski2015; PMID 11850634, 15163697, 23396314]
2. Signalling regulators without a cited paper, each inhibits [this gene product]: ADAM17 [Wang]
3. Signalling regulators without a cited paper, each activates [this gene product]: ARRB1, PTK2B, TGFB1 [Wang]

Intercellular roles and location: cell surface, extracellular, plasma membrane, plasma membrane transmembrane, receptor, transmembrane

Target: MRGPRX3
Identifier: Q96LB0
Protein name: Mas-related G protein-coupled receptor member X3